Meningococcal polysaccharide vaccine group A
KEGG drug D04910

## Efficacy
  Active immunization (meningococcal)

## Cross-references
  PubChem: 47206669
